OptFlux repository model iCyj826: Aminoacyl-tRNA biosynthesis
Organism: an organism that the file does not name
19 reactions and 23 genes.
The model file names no subsystems; reactions are grouped by the subsystem or pathway that their identifiers have in BiGG, VMH, KEGG or MetaCyc, so a group may be only a fragment of its pathway.

1. L-Alanine:tRNA(Ala) ligase (AMP-forming), EC 6.1.1.7
   L-Alanine + ATP + tRNA(Ala) → PPi + AMP + L-Alanyl-tRNA  (cytosol)
   Genes: Cyan7822_2800

2. L-Asparagine:tRNA(Asn) ligase (AMP-forming), EC 6.1.1.22
   ATP + L-Asparagine + tRNA(Asn) → PPi + AMP + Asn-tRNA(Asn)  (cytosol)
   Genes: Cyan7822_2784

3. Asp-tRNA(Asn):L-glutamine amido-ligase (ADP-forming), EC 6.3.5.6
   L-Glutamate + H+ + ADP + Phosphate + Asn-tRNA(Asn) ⇌ H2O + ATP + L-Glutamine + Asp-tRNA(Asn)  (cytosol)
   Genes: Cyan7822_4475 and Cyan7822_4809 and Cyan7822_0801

4. L-Aspartate:tRNA(Asp) ligase (AMP-forming), EC 6.1.1.12
   L-Aspartate + ATP + tRNA(Asp) → PPi + AMP + L-Aspartyl-tRNA(Asp)  (cytosol)
   Genes: Cyan7822_0140

5. L-Arginine:tRNA(Arg) ligase (AMP-forming), EC 6.1.1.19
   ATP + L-Arginine + tRNA(Arg) → PPi + AMP + L-Arginyl-tRNA  (cytosol)
   Genes: Cyan7822_0443

6. L-Proline:tRNA(Pro) ligase (AMP-forming), EC 6.1.1.15
   ATP + L-Proline + tRNA(Pro) → PPi + AMP + L-Prolyl-tRNA(Pro)  (cytosol)
   Genes: Cyan7822_4536

7. L-Cysteine:tRNA(Cys) ligase (AMP-forming), EC 6.1.1.16
   ATP + L-Cysteine + tRNA(Cys) → PPi + AMP + L-Cysteinyl-tRNA(Cys)  (cytosol)
   Genes: Cyan7822_4527

8. L-Methionine:tRNAMet ligase (AMP-forming), EC 6.1.1.10
   ATP + L-Methionine + tRNA(Met) → PPi + AMP + L-Methionyl-tRNA  (cytosol)
   Genes: Cyan7822_1344

9. L-Glutamate:tRNA(Gln) ligase (AMP-forming), EC 6.1.1.17
   L-Glutamate + ATP + tRNA(Gln) → PPi + AMP + Glu-tRNA(Gln)  (cytosol)
   Genes: Cyan7822_1844

10. Glycine:tRNA(Gly) ligase (AMP-forming), EC 6.1.1.14
   ATP + Glycine + tRNA(Gly) → PPi + AMP + Glycyl-tRNA(Gly)  (cytosol)
   Genes: Cyan7822_4739 and Cyan7822_3715

11. L-Serine:tRNA(Ser) ligase (AMP-forming), EC 6.1.1.11
   ATP + L-Serine + tRNA(Ser) → PPi + AMP + L-Seryl-tRNA(Ser)  (cytosol)
   Genes: Cyan7822_1678

12. L-Threonine:tRNA(Thr) ligase (AMP-forming), EC 6.1.1.3
   ATP + L-Threonine + tRNA(Thr) → PPi + AMP + L-Threonyl-tRNA(Thr)  (cytosol)
   Genes: Cyan7822_0073

13. L-Histidine:tRNA(His) ligase (AMP-forming), EC 6.1.1.21
   H+ + ATP + L-Histidine + tRNA(His) → PPi + AMP + L-Histidyl-tRNA(His)  (cytosol)
   Genes: Cyan7822_2305

14. L-Tyrosine:tRNA(Tyr) ligase (AMP-forming), EC 6.1.1.1
   ATP + L-Tyrosine + tRNA(Tyr) → PPi + AMP + L-Tyrosyl-tRNA(Tyr)  (cytosol)
   Genes: Cyan7822_1993

15. L-Phenylalanine:tRNA(Ala) ligase (AMP-forming), EC 6.1.1.20
   H+ + ATP + L-Phenylalanine + tRNA(Phe) → PPi + AMP + L-Phenylalanyl-tRNA(Phe)  (cytosol)
   Genes: Cyan7822_1960 and Cyan7822_2090

16. L-Tryptophan -tRNA(Trp) ligase (AMP-forming), EC 6.1.1.2
   ATP + L-Tryptophan + tRNA(Trp) → PPi + AMP + L-Tryptophanyl-tRNA(Trp)  (cytosol)
   Genes: Cyan7822_3578

17. L-Isoleucine:tRNA(Ile) ligase (AMP-forming), EC 6.1.1.5
   ATP + L-Isoleucine + tRNA(Ile) → PPi + AMP + L-Isoleucyl-tRNA(Ile)  (cytosol)
   Genes: Cyan7822_3220

18. L-Leucine:tRNA(Leu) ligase (AMP-forming), EC 6.1.1.4
   ATP + L-Leucine + tRNA(Leu) → PPi + AMP + L-Leucyl-tRNA  (cytosol)
   Genes: Cyan7822_5283

19. L-Valine:tRNAVal ligase (AMP-forming), EC 6.1.1.9
   ATP + L-Valine + tRNA(Val) → PPi + AMP + L-Valyl-tRNA(Val)  (cytosol)
   Genes: Cyan7822_0806

Genes: Cyan7822_2800, Cyan7822_2784, Cyan7822_0140, Cyan7822_4475, Cyan7822_4809, Cyan7822_0801, Cyan7822_0443, Cyan7822_4536, Cyan7822_4527, Cyan7822_1344, Cyan7822_1844, Cyan7822_4739, Cyan7822_3715, Cyan7822_1678, Cyan7822_0073, Cyan7822_2305, Cyan7822_1993, Cyan7822_1960, Cyan7822_2090, Cyan7822_3578, Cyan7822_3220, Cyan7822_5283, Cyan7822_0806